IMP biosynthesis via de novo pathway in Cryptococcus deneoformans (strain JEC21 / ATCC MYA-565) (Cryptococcus neoformans var. neoformans serotype D)

Class: Purine metabolism

Sub-pathway: 5-amino-1-(5-phospho-D-ribosyl)imidazole-4-carboxylate from 5-amino-1-(5-phospho-D-ribosyl)imidazole (carboxylase route)
Step 1 of 1: Phosphoribosylaminoimidazole carboxylase, gene ADE2 (CNE02500), UniProt P0CQ36, EC 4.1.1.21
  5-amino-1-(5-phospho-D-ribosyl)imidazole-4-carboxylate + H(+) = 5-amino-1-(5-phospho-beta-D-ribosyl)imidazole + CO2 [RHEA:10792]
